Reaction: C90 Medium chain length phenyl Polyhydroxyalkanoate (MNXM1092057) [side 1] = C90 Medium chain length phenyl Polyhydroxyalkanoate (MNXM1092057) [side 2]
Mass and charge balanced. Transport between compartments.
Compounds:
- C90 Medium chain length phenyl Polyhydroxyalkanoate (MNXM1092057; biggM:C90pPHA)

The same reaction in each source database:
- BiGG: C90 Medium chain length phenyl Polyhydroxyalkanoate [model boundary] = C90 Medium chain length phenyl Polyhydroxyalkanoate [cytosol]

Names: C90pPHA demand

Source identifiers: BiGG DM_C90pPHA_c
MetaNetX MNXR155887
